EC 2.6.1.102: GDP-perosamine synthase (BRENDA)
Synonyms: GDP-4-keto-6-deoxy-D-mannose-4-aminotransferase, GDP-perosamine synthase, PerA, RfbE
BRENDA pathways: d-mannose degradation
MetaCyc pathways: GDP-D-perosamine biosynthesis; GDP-N-acetyl-alpha-D-perosamine biosynthesis; GDP-N-formyl-alpha-D-perosamine biosynthesis

Protein:
- Escherichia coli, Caulobacter vibrioides, Caulobacter vibrioides CB15, Vibrio cholerae serotype O1 [Zhao 2007, Cook 2009, Albermann 2008, Stroeher 1995, Albermann 2001]
- per (Q9A9H3); Caulobacter vibrioides [Cook 2008a, Cook 2008b]

Natural substrates and products:
- GDP-4-dehydro-6-deoxy-alpha-D-mannose + L-glutamate -> GDP-4-amino-4,6-dideoxy-alpha-D-mannose + 2-oxoglutarate; Caulobacter vibrioides, Caulobacter vibrioides CB15, Vibrio cholerae serotype O1 [Cook 2008b, Cook 2009, Albermann 2001]
- GDP-4-dehydro-6-deoxy-alpha-D-mannose + L-glutamate -> GDP-4-amino-4,6-dideoxy-alpha-D-mannose + 2-oxoglutarate (catalyzes the final step in GDP-perosamine synthesis. L-Perosamine is a component of the O-specific polysaccharide of the lipopolysaccharide component of the outer membrane of Gram-negative bacteria); Caulobacter vibrioides [Cook 2008a]
- GDP-4-dehydro-6-deoxy-D-mannose + L-glutamate -> GDP-alpha-D-perosamine + 2-oxoglutarate; Escherichia coli [Albermann 2008]
- GDP-4-dehydro-6-deoxy-D-mannose + L-glutamate -> GDP-D-perosamine + 2-oxoglutarate; Escherichia coli [Zhao 2007]

Substrates and products:
- GDP-4-dehydro-3,6-dideoxy-alpha-D-mannose + L-glutamate -> GDP-4-amino-3,4,6-trideoxy-alpha-D-mannose + 2-oxoglutarate; Caulobacter vibrioides [Cook 2008b]
- GDP-4-dehydro-3,6-dideoxy-alpha-D-mannose + L-glutamate -> GDP-4-amino-3,4,6-trideoxy-alpha-D-mannose + 2-oxoglutarate (the unnatural substrate is accommodated in the active site nearly as well as the natural substrate, but the absence of the 3'-OH group affects the alignment of the sugar moiety and, thus, is not properly positioned for efficient catalysis); Caulobacter vibrioides [Cook 2008a]
- GDP-4-dehydro-6-deoxy-alpha-D-mannose + L-glutamate -> GDP-4-amino-4,6-dideoxy-alpha-D-mannose + 2-oxoglutarate (GDP-perosamine synthase can use only L-glutamate as its amino donor); Caulobacter vibrioides [Cook 2008a]

Cofactors:
- pyridoxal 5'-phosphate (a pyridoxal-phosphate protein); Caulobacter vibrioides [Cook 2008b]
- pyridoxal 5'-phosphate (a pyridoxal-phosphate protein. The enzyme contains the typically conserved active site lysine residue, which forms a Schiff base with the pyridoxal 5'-phosphate cofactor); Caulobacter vibrioides [Cook 2008a]
- pyridoxal 5'-phosphate (essential for catalysis of ther aminotransferase reaction); Vibrio cholerae serotype O1 [Albermann 2001]
- pyridoxal 5'-phosphate (pyridoxal 5'-phosphate-dependent enzyme); Caulobacter vibrioides [Cook 2009]

Metals and ions:
- Mg2+ (optimal concentration is 20 mM); Vibrio cholerae serotype O1 [Albermann 2001]

Activators (+):
- pyridoxal 5'-phosphate (pyridoxal 5'-phosphate dependent aminotransferase); Escherichia coli [Albermann 2008]

Inhibitors (-):
- GDP-4-dehydro-6-deoxy-alpha-D-mannose (pH 7.5, 22°C); Caulobacter vibrioides [Cook 2008a]

KM:
- 0.013 mM for GDP-4-dehydro-6-deoxy-alpha-D-mannose (pH 7.5, 22°C); Caulobacter vibrioides [Cook 2008a, Cook 2009]
- 0.016 mM for GDP-4-dehydro-3,6-dideoxy-alpha-D-mannose (pH 7.5, 22°C); Caulobacter vibrioides [Cook 2008a]
- 0.06 mM for GDP-4-dehydro-6-deoxy-alpha-D-mannose (pH 8, °C, His-tag RfbE fusion protein); Vibrio cholerae serotype O1 [Albermann 2001]
- 0.07 mM for GDP-4-dehydro-6-deoxy-D-mannose (pH 7.5, 37°C); Escherichia coli [Albermann 2008]
- 0.09 mM for GDP-4-dehydro-6-deoxy-D-mannose (pH and temperature not specified in the publication); Escherichia coli [Zhao 2007]
- 0.1 mM for L-glutamate (pH 8, 37°C, His-tag RfbE fusion protein); Vibrio cholerae serotype O1 [Albermann 2001]
- 0.13 mM for L-glutamate (pH 7.5, 22°C, cosubstrate: GDP-4-dehydro-3,6-dideoxy-alpha-D-mannose); Caulobacter vibrioides [Cook 2008a]
- 2 mM for L-glutamate (pH and temperature not specified in the publication); Escherichia coli [Zhao 2007]
- 2.3 mM for L-glutamate (pH 7.5, 37°C); Escherichia coli [Albermann 2008]
- 4.6 mM for L-glutamate (pH 7.5, 22°C, cosubstrate: GDP-4-dehydro-6-deoxy-D-mannose); Caulobacter vibrioides [Cook 2008a]

kcat:
- 0.015 s-1 for GDP-4-dehydro-3,6-dideoxy-alpha-D-mannose (pH 7.5, 22°C); Caulobacter vibrioides [Cook 2008a]
- 2.7 s-1 for GDP-4-dehydro-6-deoxy-alpha-D-mannose (pH 7.5, 22°C); Caulobacter vibrioides [Cook 2008a, Cook 2009]

kcat/KM:
- 208 mM-1 s-1 for GDP-4-dehydro-6-deoxy-alpha-D-mannose (pH 7.5, 22°C); Caulobacter vibrioides [Cook 2008a, Cook 2009]
- 210 mM-1 s-1 for GDP-4-dehydro-6-deoxy-D-mannose (pH and temperature not specified in the publication); Escherichia coli [Zhao 2007]
- 52 mM-1 s-1 for L-glutamate (pH and temperature not specified in the publication); Escherichia coli [Zhao 2007]

Specific activity:
- 3-8 µmol/min/mg (GDP-4-dehydro-6-deoxy-alpha-D-mannose, pH 8, 37°C, His-tag RfbE fusion protein); Vibrio cholerae serotype O1 [Albermann 2001]
- 42 µmol/min/mg (L-glutamate, pH 8, 37°C, His-tag RfbE fusion protein); Vibrio cholerae serotype O1 [Albermann 2001]

Variants:
- K186H (single mutant enzyme has no detectable catalytic activity with its sugar substrate); Caulobacter vibrioides [Cook 2009]

Subunits:
- decamer (10 * 44330, His-tag PerA, SDS-PAGE); Escherichia coli [Albermann 2008]
- decamer (recombinant His-tagged Per fusion protein); Escherichia coli [Zhao 2007]
- dimer; Caulobacter vibrioides [Cook 2008b]
- tetramer (4 * 40900, SDS-PAGE); Vibrio cholerae serotype O1 [Albermann 2001]

Molecular weight:
- 170000 Da (gel filtration); Vibrio cholerae serotype O1 [Albermann 2001]
- 40900 Da (4 * 40900, SDS-PAGE); Vibrio cholerae serotype O1 [Albermann 2001]
- 431000 Da (recombinant His-tagged Per fusion protein); Escherichia coli [Zhao 2007]
- 44330 Da (10 * 44330, His-tag PerA, SDS-PAGE); Escherichia coli [Albermann 2008]
- 458000 Da (His-tag PerA, gel filtration); Escherichia coli [Albermann 2008]

pH optimum:
- 7.5; Escherichia coli [Zhao 2007, Albermann 2008]
- 7.5 (assay at); Caulobacter vibrioides [Cook 2008a]
- 8; Vibrio cholerae serotype O1 [Albermann 2001]
- 8 (assay at); Escherichia coli [Albermann 2008]

Temperature optimum:
- 22 °C (assay at); Caulobacter vibrioides [Cook 2008a]
- 37 °C (assay at); Escherichia coli [Albermann 2008]

Thermal stability:
- 50 °C (His-tag PerA holds 55% residual activity after 20 min incubation); Escherichia coli [Albermann 2008]
- 60 °C (His-tag PerA, 10 min, completely inactivated); Escherichia coli [Albermann 2008]

Storage:
- 4°C, 30 days, His-tag PerA, residual activity of 68%; Escherichia coli [Albermann 2008]

Crystal structure:
- hanging drop method of vapor diffusion using a sparse matrix screen. Two crystal structures: a site-directed mutant protein (K186A) complexed with GDP-perosamine and the wild-type enzyme complexed with an unnatural ligand, GDP-3-deoxyperosamine. These structures, determined to 1.6 and 1.7 A resolution, respectively; Caulobacter vibrioides [Cook 2008a]
- the three-dimensional structure of the enzyme is determined to a nominal resolution of 1.8 A and refined to an R-factor of 17.9%. Each subunit of the dimeric enzyme contains a seven-stranded mixed beta-sheet, a two-stranded antiparallel beta-sheet, and 12 alpha-helices; Caulobacter vibrioides [Cook 2008b]

Cloning:
- expression as a His-tagged fusion protein in Escherichia coli BL21; Escherichia coli [Albermann 2008]
- expression in Escherichia coli BL21 (DE3); Vibrio cholerae serotype O1 [Albermann 2001]
- overexpression in Escherichia coli BL21 (DE3); Escherichia coli [Zhao 2007]

Purification:
- His-tagged fusion protein; Escherichia coli [Albermann 2008]

Names used:
- GDP-4-keto-6-deoxy-D-mannose-4-aminotransferase; Escherichia coli, Vibrio cholerae serotype O1 [Albermann 2008, Albermann 2001]
- GDP-perosamine synthase; Caulobacter vibrioides [Cook 2009]
- PerA; Escherichia coli [Albermann 2008]
- RfbE; Vibrio cholerae serotype O1 [Stroeher 1995, Albermann 2001]

References:
[Zhao 2007] Zhao, G.; Liu, J.; Liu, X.; Chen, M.; Zhang, H.; Wang, P.G. Cloning and characterization of GDP-perosamine synthetase (Per) from Escherichia coli O157:H7 and synthesis of GDP-perosamine in vitro (2007), Biochem. Biophys. Res. Commun., 363, 525-530.
[Cook 2008a] Cook, P.D.; Carney, A.E.; Holden, H.M. Accommodation of GDP-linked sugars in the active site of GDP-perosamine synthase (2008), Biochemistry, 47, 10685-10693.
[Cook 2008b] Cook, P.D.; Holden, H.M. GDP-perosamine synthase: structural analysis and production of a novel trideoxysugar (2008), Biochemistry, 47, 2833-2840.
[Cook 2009] Cook, P.D.; Kubiak, R.L.; Toomey, D.P.; Holden, H.M. Two site-directed mutations are required for the conversion of a sugar dehydratase into an aminotransferase (2009), Biochemistry, 48, 5246-5253.
[Albermann 2008] Albermann, C.; Beuttler, H. Identification of the GDP-N-acetyl-d-perosamine producing enzymes from Escherichia coli O157:H7 (2008), FEBS Lett., 582, 479-484.
[Stroeher 1995] Stroeher, U.H.; Karageorgos, L.E.; Brown, M.H.; Morona, R.; Manning, P.A. A putative pathway for perosamine biosynthesis is the first function encoded within the rfb region of Vibrio cholerae O1 (1995), Gene, 166, 33-42.
[Albermann 2001] Albermann, C.; Piepersberg, W. Expression and identification of the RfbE protein from Vibrio cholerae O1 and its use for the enzymatic synthesis of GDP-D-perosamine (2001), Glycobiology, 11, 655-661.